Reaction: 1,2-Diacyl-sn-glycerol(18:1(9Z)/18:3(9Z,12Z,15Z)) (MNXM1091546) + CDP-ethanolamine (MNXM1103456) = Phosphatidylethanolamine(18:1(9Z)/18:3(9Z,12Z,15Z)) (MNXM1093880) + CMP (MNXM1103302)
Not balanced or not checked.
Compounds:
- 1,2-Diacyl-sn-glycerol(18:1(9Z)/18:3(9Z,12Z,15Z)) (MNXM1091546; biggM:12dgr1819Z183n3)
- CDP-ethanolamine (MNXM1103456; chebi:57876), C11H19N4O11P2, charge -1, SMILES NC1=NC(=O)N([C@@H]2O[C@H](COP(=O)([O-])OP(=O)([O-])OCC[NH3+])[C@@H](O)[C@H]2O)C=C1
- Phosphatidylethanolamine(18:1(9Z)/18:3(9Z,12Z,15Z)) (MNXM1093880; biggM:pe1819Z183n3)
- CMP (MNXM1103302; chebi:60377), C9H12N3O8P, charge -2, SMILES NC1=NC(=O)N([C@@H]2O[C@H](COP(=O)([O-])[O-])[C@@H](O)[C@H]2O)C=C1

The same reaction in each source database:
- BiGG: CMP C9H12N3O8P + H+ + Phosphatidylethanolamine(18:1(9Z)/18:3(9Z,12Z,15Z)) = CDPethanolamine C11H19N4O11P2 + 1,2-Diacyl-sn-glycerol(18:1(9Z)/18:3(9Z,12Z,15Z))

Names: CDP-ethanolamine: diacylglycerol ethanolamine phosphotransferase (18:1(9Z)/18:3(9Z,12Z,15Z))

Source identifiers: BiGG ETHAPT_OLE_ALNA_c
MetaNetX MNXR156253
